One subsystem of iCstr1197FB23 (BioModels MODEL2304270003), a genome-scale metabolic model of Corynebacterium striatum: 3 reactions and 2 genes.

- L-Asparagine + H2O -> L-Aspartate + Ammonium in the default. L-asparaginase (EC 3.5.1.1, 3.5.1.38, 3.5.5.4), encoded by I6J27_07435.
- Formamide + H2O -> Formate + Ammonium in the default. FORAMD (EC 3.5.1.49), no gene assigned.
- L-Serine + 5,6,7,8-Tetrahydrofolate <-> Glycine + H2O + 5,10-Methylenetetrahydrofolate in the default. Glycine hydroxymethyltransferase, reversible (EC 2.1.2.1), encoded by I6J27_11415.

Genes: I6J27_07435, I6J27_11415

Subsystem: Cyanoamino acid metabolism